# PTPRG
Organism: Homo sapiens

Complexes listed under this subunit:
1. PTPRG x2 [PDB; PDB:8xqd, PDB:3qcc, PDB:3qcb, PDB:3qce, PDB:3qcf, PDB:2h4v, PDB:3qcm, PDB:2hy3]